Reaction: UDP (MNXM1102128) + monoglucosyl-enterobactin (MNXM746916) = UDP-alpha-D-glucose (MNXM1364019) + enterobactin (MNXM883)
Mass and charge balanced.
Compounds:
- UDP (MNXM1102128; chebi:58223), C9H11N2O12P2, charge -3, SMILES O=C1C=CN([C@@H]2O[C@H](COP(=O)([O-])OP(=O)([O-])[O-])[C@@H](O)[C@H]2O)C(=O)N1
- monoglucosyl-enterobactin (MNXM746916; chebi:142958), C36H37N3O20, charge 0, SMILES O=C(N[C@H]1COC(=O)[C@@H](NC(=O)C2=CC=CC(O)=C2O)COC(=O)[C@@H](NC(=O)C2=C(O)C(O)=CC([C@@H]3O[C@H](CO)[C@@H](O)[C@H](O)[C@H]3O)=C2)COC1=O)C1=CC=CC(O)=C1O
- UDP-alpha-D-glucose (MNXM1364019; chebi:58885), C15H22N2O17P2, charge -2, SMILES O=C1C=CN([C@@H]2O[C@H](COP(=O)([O-])OP(=O)([O-])O[C@H]3O[C@H](CO)[C@@H](O)[C@H](O)[C@H]3O)[C@@H](O)[C@H]2O)C(=O)N1
- enterobactin (MNXM883; chebi:77805), C30H26N3O15, charge -1, SMILES O=C(N[C@H]1COC(=O)[C@@H](NC(=O)C2=CC=CC(O)=C2O)COC(=O)[C@@H](NC(=O)C2=C(O)C(O)=CC=C2)COC1=O)C1=CC=CC(O)=C1[O-]

The same reaction in each source database:
- KEGG: UDP-glucose + Enterochelin <=> UDP + Monoglucosyl-enterobactin
- MetaCyc: UDP-alpha-D-glucose + enterobactin => monoglucosyl-enterobactin + UDP + H+
- Rhea: enterobactin + UDP-alpha-D-glucose = monoglucosyl-enterobactin + UDP

Names: UDP-alpha-D-glucose:enterobactin 5'-C-beta-D-glucosyltransferase (configuration-inverting); enterobactin C-glucosyltransferase
EC numbers: 2.4.1.369 (enterobactin C-glucosyltransferase)
Source identifiers: KEGG R12469, MetaCyc RXN-20004, Rhea 24448
MetaNetX MNXR166352
